Relations of Homo sapiens TUBA3FP in Comparative Toxicogenomics Database, through Pathway Commons
Gene-to-gene relations here were derived automatically, often by joining two papers through a shared chemical. They need not mean that one gene acts on the other.

TUBA3FP has its expression controlled by NOG [PMID 27188386].
TUBA3FP is affected by S-(1,2-dichlorovinyl)-L-cysteine [PMID 35811015]; benzo[a]pyrene [PMID 27901495]; chloropicrin [PMID 26352163]; cisplatin [PMID 27392435]; dorsomorphin [PMID 27188386]; lipopolysaccharide [PMID 35811015]; nickel sulfate [PMID 22714537]; triclosan [PMID 30510588]; valproic acid [PMID 27188386, 29154799].